Pathway: lipid IV(A) biosynthesis
Organism: Bartonella henselae (strain ATCC 49882 / DSM 28221 / CCUG 30454 / Houston 1) (Rochalimaea henselae)

Class: Glycolipid biosynthesis

Sub-pathway: lipid IV(A) from (3R)-3-hydroxytetradecanoyl-[acyl-carrier-protein] and UDP-N-acetyl-alpha-D-glucosamine
Step 1 of 6: Acyl-[acyl-carrier-protein]--UDP-N-acetylglucosamine O-acyltransferase, gene lpxA (BH06310), UniProt Q8VQ21, EC 2.3.1.129
  a (3R)-hydroxyacyl-[ACP] + UDP-N-acetyl-alpha-D-glucosamine = a UDP-3-O-[(3R)-3-hydroxyacyl]-N-acetyl-alpha-D-glucosamine + holo-[ACP] [RHEA:67812]
  Location: Cytoplasm
  Evidence for the pathway: by sequence model
Step 6 of 6: Tetraacyldisaccharide 4'-kinase, gene lpxK (BH02670), UniProt Q6G4R6, EC 2.7.1.130
  a lipid A disaccharide + ATP = a lipid IVA + ADP + H(+) [RHEA:67840]
  Evidence for the pathway: by sequence model
